Cyclin-dependent kinase 1 (CDC28, YBR160W, UniProt P00546); also called CDK1, Cell division control protein 28, Cell division protein kinase 1

Organism: Saccharomyces cerevisiae S288C
EC: 2.7.11.22
General function: vesicle-mediated transport
Specific function: This protein is essential for the completion of the start, the controlling event, in the cell cycle. More than 200 substrates have been identified.

Pathways
Stress-activated signalling pathways: cell wall stress test 1 (PW007861); Stress-activated signalling pathways: high osmolarity test 1 (PW002773); Stress-activated signalling pathways: pheromone stress test 1 (PW012843)

Gene Ontology
Function: cytoplasm; peptidyl-serine phosphorylation; regulation of budding cell apical bud growth; endoplasmic reticulum; phosphorylation of RNA polymerase II C-terminal domain; regulation of double-strand break repair via homologous recombination; cyclin-dependent protein serine/threonine kinase activity; positive regulation of meiotic cell cycle; regulation of filamentous growth; histone binding; positive regulation of mitotic cell cycle; regulation of nucleosome density; protein serine/threonine kinase activity; positive regulation of nuclear cell cycle DNA replication; regulation of spindle assembly; RNA polymerase II core binding; positive regulation of spindle pole body separation; regulation of telomere maintenance via telomerase; 7-methylguanosine mRNA capping; positive regulation of transcription from RNA polymerase II promoter; synaptonemal complex assembly; cell division; positive regulation of transcription, DNA-templated; vesicle-mediated transport; meiotic DNA double-strand break processing; positive regulation of triglyceride catabolic process; mitotic sister chromatid biorientation; protein localization to nuclear periphery; negative regulation of double-strand break repair via nonhomologous end joining; protein localization to nucleus; negative regulation of meiotic cell cycle; protein phosphorylation involved in cellular protein catabolic process; negative regulation of mitotic cell cycle; protein phosphorylation involved in DNA double-strand break processing; ATP binding; negative regulation of sister chromatid cohesion; protein phosphorylation involved in double-strand break repair via nonhomologous end joining; nucleus; negative regulation of transcription from RNA polymerase II promoter during mitosis; protein phosphorylation involved in mitotic spindle assembly; cellular bud neck; cyclin-dependent protein kinase holoenzyme complex; negative regulation of transcription, DNA-templated; protein phosphorylation involved in protein localization to spindle microtubule